EC 2.5.1.114: tRNAPhe (4-demethylwyosine37-C7) aminocarboxypropyltransferase (BRENDA)
Reaction: S-adenosyl-L-methionine + 4-demethylwyosine37 in tRNAPhe = S-methyl-5'-thioadenosine + 7-[(3S)-3-amino-3-carboxypropyl]-4-demethylwyosine37 in tRNAPhe
Class: Transferases > Transferring alkyl or aryl groups, other than methyl groups > Transferring alkyl or aryl groups, other than methyl groups (only sub-subclass identified to date)
Synonyms: MJ1557, PH0793, TRM12, TYW2, YML005w
MetaCyc pathways: 7-(3-amino-3-carboxypropyl)-wyosine biosynthesis

Protein in Homo sapiens: TYW2 (Q53H54) [Rodriguez 2012]
Expression in Homo sapiens: up-regulated (the enzyme is overexpressed in breast cancer) [Rodriguez 2012]
Variants in Homo sapiens: D293A (mutant enzyme retains activity) [Rodriguez 2012]; E265A (mutation eliminates activity) [Rodriguez 2012]; K225A (mutation eliminates activity) [Rodriguez 2012]; T248A (mutant enzyme retains activity) [Rodriguez 2012]; Y242A (mutant enzyme retains activity) [Rodriguez 2012]
Names used in Homo sapiens: TYW2 [Rodriguez 2012]

Protein in Methanocaldococcus jannaschii: taw2 (Q58952) [Umitsu 2009]
Natural substrates and products in Methanocaldococcus jannaschii: S-adenosyl-L-methionine + 4-demethylwyosine37 in tRNAPhe -> S-methyl-5'-thioadenosine + 7-[(3S)-(3-amino-3-carboxypropyl)-4-demethyl]wyosine37 in tRNAPhe (the enzyme is involved in the biosynthesis of the tricyclic base wybutosine) [Umitsu 2009]
Substrates and products in Methanocaldococcus jannaschii: S-adenosyl-L-methionine + 4-demethylwyosine37 in tRNAPhe -> S-methyl-5'-thioadenosine + 7-[(3S)-(3-amino-3-carboxypropyl)-4-demethyl]wyosine37 in tRNAPhe (analysis of products by mass spectrometric analysis) [Umitsu 2009]
Function in Methanocaldococcus jannaschii: physiological function (the enzyme is involved in the biosynthesis of the tricyclic base wybutosine) [Umitsu 2009]
Crystal structure in Methanocaldococcus jannaschii: crystals of the enzyme-S-adenosyl-L-methionine complex are determined at 2.0 A resolution [Umitsu 2009]
Names used in Methanocaldococcus jannaschii: MJ1557 [Umitsu 2009]; TYW2 [Umitsu 2009]

Protein in Pyrococcus horikoshii: taw2 (O58523) [Umitsu 2009]
Natural substrates and products in Pyrococcus horikoshii: S-adenosyl-L-methionine + 4-demethylwyosine37 in tRNAPhe -> S-methyl-5'-thioadenosine + 7-[(3S)-(3-amino-3-carboxypropyl)-4-demethyl]wyosine37 in tRNAPhe (the enzyme is involved in the biosynthesis of the tricyclic base wybutosine) [Umitsu 2009]
Substrates and products in Pyrococcus horikoshii: S-adenosyl-L-methionine + 4-demethylwyosine37 in tRNAPhe -> S-methyl-5'-thioadenosine + 7-[(3S)-(3-amino-3-carboxypropyl)-4-demethyl]wyosine37 in tRNAPhe (analysis of products by mass spectrometric analysis) [Umitsu 2009]
Function in Pyrococcus horikoshii: physiological function (the enzyme is involved in the biosynthesis of the tricyclic base wybutosine) [Umitsu 2009]
Crystal structure in Pyrococcus horikoshii: crystals of the enzyme-S-adenosyl-L-methionine complex are grown from the reservoir solution containing 0.1 M Mes-NaOH, pH 6.0, and 14% PEG 10000. The crystals contain one PhTYW2 monomer with one AdoMet or MeSAdo molecule per asymmetric unit, and belong to the space group R3 [Umitsu 2009]
Names used in Pyrococcus horikoshii: PH0793 [Umitsu 2009]; TYW2 [Umitsu 2009]

Protein in Saccharomyces cerevisiae: TRM12 (Q04235) [Kalhor 2005]
Function in Saccharomyces cerevisiae: malfunction (a deletion mutant of the YML005w gene accumulates 4-demethylwyosine) [Kalhor 2005]
Names used in Saccharomyces cerevisiae: TRM12 [Kalhor 2005]; YML005w [Kalhor 2005]

References:
[Kalhor 2005] Kalhor, H.R.; Penjwini, M.; Clarke, S. A novel methyltransferase required for the formation of the hypermodified nucleoside wybutosine in eucaryotic tRNA (2005), Biochem. Biophys. Res. Commun., 334, 433-440.
[Rodriguez 2012] Rodriguez, V.; Vasudevan, S.; Noma, A.; Carlson, B.A.; Green, J.E.; Suzuki, T.; Chandrasekharappa, S.C. Structure-function analysis of human TYW2 enzyme required for the biosynthesis of a highly modified Wybutosine (yW) base in phenylalanine-tRNA (2012), PLoS One, 7, e39297.
[Umitsu 2009] Umitsu, M.; Nishimasu, H.; Noma, A.; Suzuki, T.; Ishitani, R.; Nureki, O. Structural basis of AdoMet-dependent aminocarboxypropyl transfer reaction catalyzed by tRNA-wybutosine synthesizing enzyme, TYW2 (2009), Proc. Natl. Acad. Sci. USA, 106, 15616-15621.